TRE2 (SGD:S000005782)
Organism: Saccharomyces cerevisiae S288C
Type: Gene Ontology causal activity model

Annotated activities:
- TRE2 acts in protein transport to vacuole involved in ubiquitin-dependent protein catabolic process via the multivesicular body sorting pathway [genetic interaction: PMID 19369420]
- TRE2 has no recorded molecular function [no data found: GO_REF:0000015]
Other statements:
- TRE2 has no recorded location [no data found: GO_REF:0000015]